Curated chemical-gene interactions, Comparative Toxicogenomics Database
Organism: Canis lupus familiaris

Interactions in context:
- CYP2B1 protein affects the metabolism of the compound (PMID 8592870)
- CYP2B2 protein affects the metabolism of the compound (PMID 8592870)
- CYP2C11 protein affects the metabolism of the compound (PMID 8592870)
- CYP2C6 protein affects the metabolism of the compound (PMID 8592870)
- CYP2E1 protein affects the metabolism of the compound (PMID 8592870)

Compound: 4-cresol (MeSH C032538)
